hsa-miR-610
Mus musculus, miRTarBase

Content: experimentally tested microRNA to target interactions; genes are those of the organism named

Weak evidence from HITS-CLIP聽, PMID 24038734 (1):
- Zxda (zinc finger, X-linked, duplicated A)
